MNXR150497: chlorophyllase

Reaction: chlorophyllide b (MNXM1108545) + H(+) (MNXM1) + phytol (MNXM2712) = Chlorophyll b (MNXM736588) + H2O (WATER)
Mass and charge balanced.
EC numbers: 3.1.1.14 (chlorophyllase)

The same reaction in each source database:
- SABIO-RK 12704: H2O + Chlorophyll b = Phytol + Chlorophyllide b
